METAP1 (methionyl aminopeptidase 1)
Signalling relations curated in SPIKE. Organism: Homo sapiens.

- Upstream: MYC activates (+) METAP1 by transcription regulation. MYC putative target genes [Zeller 2006, PMID 17093053]
- Interacts with: SPEN (IP) [PMID 16713569]; SMAD9 (Y2H) [PMID 15231748]; ZNG1A (Y2H) [PMID 17145710]